Ortholog: homeobox protein Nkx, invertebrate
KEGG ortholog K09352
Symbol: NKXN

Genes in model organisms:
- Drosophila melanogaster (fruit fly): tin
- Caenorhabditis elegans (nematode): ceh-28
